Overall structures of the SARAH dimers
Structural basis of the heterodimerization of the MST and RASSF SARAH domains in the Hippo signalling pathway. Eunha Hwang, et al. Acta Crystallogr D Biol Crystallogr. 2014 Jul 1;70(Pt 7):1944-1953. PMC4089488, F2

Overall structures of the SARAH dimers. Structures of the MST1–RASSF5 SARAH heterodimer (a, d), the MST2 SARAH homodimer (b, e) and the MST1 SARAH homodimer (c, f) are shown as ribbon diagrams and surface representations, respectively. For ease of comparison, the orientations shown in all panels are identical. For the MST1–RASSF5 SARAH heterodimer (a, d), the blue ribbon represents the backbone structure of the MST1 SARAH domain and the pink ribbon represents that of the RASSF5 SARAH domain. (g) Comparison of the monomer structures of the MST1 SARAH domain in the homodimer (light green) and in the heterodimer (blue). Note that the short h1 helix of the MST1 SARAH domain is missing and the length of the MST1 h2 helix is extended in the MST1–RASSF5 heterodimer.

Text mining of the figure suggests these Homo sapiens genes: STK3, MST1, RASSF5
